BCAS2 (Homo sapiens): relations recorded in Comparative Toxicogenomics Database
Gene-to-gene relations here were derived automatically, often by joining two papers through a shared chemical. They need not mean that one gene acts on the other.

BCAS2 has its expression controlled by FGF2 [PMID 37664457].
BCAS2 has its state changed by AQP7 [PMID 11972053, 32406909]; AQP9 [PMID 11972053, 19341753, 32406909]; AS3MT [PMID 28537708, 32406909]; CTSL [PMID 23968587, 32406909]; GSTO1 [PMID 16930657, 32406909]; OGA; PNP [PMID 12928150, 19248796, 32406909]; SLCO1B1 [PMID 16479312, 32406909].
BCAS2 is affected by (+)-catechin [PMID 24763279]; CGP 52608 [PMID 28238834]; Gold [PMID 25523186]; Lactic Acid [PMID 30851411]; N(alpha)-methyl-L-tryptophan [PMID 31054353]; N-benzyloxycarbonyl-L-leucyl-L-leucyl-L-leucinal [PMID 31806706]; Zinc deficiency [PMID 18593933]; acrylamide [PMID 32763439]; aflatoxin M1 [PMID 30928695]; all-trans-retinoic acid [PMID 33167477]; arsenite(3-) [PMID 32406909]; cobalt dichloride [PMID 16622835]; copper(II) sulfate [PMID 19549813]; cyclosporin A [PMID 20106945, 25562108]; dicrotophos [PMID 28302478]; diethylstilbestrol [PMID 36621641]; enzyme inhibitor [PMID 23301498]; hydroquinone O-beta-D-glucopyranoside [PMID 17103032]; ivermectin [PMID 32959892]; methyl methanesulfonate [PMID 23649840, 26011545]; paracetamol [PMID 21420995]; perfluorooctane-1-sulfonic acid [PMID 27153767]; phenobarbital [PMID 19159669]; rotenone [PMID 33512557]; valproic acid [PMID 25979313, 29154799].
BCAS2 is in a complex with G3BP1; RORA.